Automatic matches of the figure's words to Homo sapiens gene names (unchecked): CYP17A1, SRD5A2, CYP19A1

Caption: This schematic illustrates the biosynthesis pathways of mineralocorticoids, glucocorticoids, and sex steroids in the adrenal cortex by highlighting the predominant substrates and products within each zone. The three zones: zona glomerulosa (ZG), zona fasiculata (ZF) and zona reticularis (ZR) are labeled and designated with different background colors. Boxes denote steroidogenic enzymes, and arrows represent directionality of the enzymatic reactions. The pathway begins in the upper left hand corner with the conversion of cholesterol to pregnenolone. Multi-step conversions are indicated with multiple arrows when the enzymes are not specified.
Paper: The metabolism, analysis, and targeting of steroid hormones in breast and prostate cancer. Cameron P. Capper, et al. Horm Cancer. ;7(3):149-164. PMC4860032, F1
Pathway figure: The metabolism, analysis, and targeting of steroid hormones in breast and prostate cancer
